# butyrate kinase
KEGG ortholog K00929
Symbol: buk
EC: 2.7.2.7

Reactions catalysed:
ATP + Butanoic acid <=> ADP + Butanoylphosphate (R01688)

Pathways:
Butanoate metabolism (map00650)
Metabolic pathways (map01100)

Functional classification:
Enzymes > 2. Transferases > 2.7  Transferring phosphorus-containing groups > 2.7.2  Phosphotransferases with a carboxy group as acceptor > 2.7.2.7  butyrate kinase

Genes in model organisms:
Bacillus subtilis subsp. subtilis 168: buk

Cross-references:
COG: COG3426
GO: 0047761

References:
Oultram JD et al. Cloning and sequence analysis of the genes encoding phosphotransbutyrylase and butyrate kinase from Clostridium acetobutylicum NCIMB 8052. Gene 131:107-12 (1993) PMID:8396545
